pyriproxyfen
Aedes aegypti, Comparative Toxicogenomics Database, MeSH C055613

Interactions in context:
- Diterpenes inhibits the reaction [pyriproxyfen promotes the reaction [MET protein binds to CYC protein]] (PMID 25624480)
- Methoprene analog inhibits the reaction [pyriproxyfen promotes the reaction [MET protein binds to CYC protein]] (PMID 25624480)
- pyriproxyfen promotes the reaction [MET protein binds to CYC protein] (PMID 25624480)
